Felbamate
Rattus norvegicus, Comparative Toxicogenomics Database, MeSH D000078328

Felbamate results in increased expression of mRNA:
- Abcc3, Akr7a3, Aldh1a1, Cyp1a1, Cyp3a23-3a1, Enpep, Ephx1, Gsta2, Gstm1, Gstm2, Hmox1, Hsp90aa1, Me1, Nqo1, Pgrmc1, St13, Tkt, Txnrd1, Ugdh, Ugt1a1, UGT1A6, Ugt2b1 (PMID 17381134)

Felbamate results in decreased expression of mRNA:
- Cp, Cyp1a2, Cyp2e1, Cyp4a1, Ephx2, F10, G6pc1, Grn, Hsp90aa1, Igf1, Mbl1, Nucleolin, Slc22a7, Sult1a1, Ugdh (PMID 17381134)

Felbamate results in increased activity of protein:
- Kyat1 (PMID 16765940)

Interactions in context:
- Felbamate inhibits the reaction [Haloperidol affects the activity of DRD2 protein] (PMID 7845605)
- Felbamate results in decreased activity of [GRIN1 protein alternative form binds to GRIN2A protein] (PMID 10690753)
- Felbamate results in decreased activity of [GRIN1 protein alternative form binds to GRIN2B protein] (PMID 10690753)
- Felbamate results in decreased activity of [GRIN1 protein alternative form binds to GRIN2C protein] (PMID 10690753)
- GRIN1 protein binds to Felbamate (PMID 18311896)
- GRIN2B protein binds to Felbamate (PMID 18311896)

Effects on cell and tissue processes:
- Felbamate results in increased detection of oxidative stress, in Liver (PMID 24486436)
- Felbamate results in increased negative regulation of neuronal action potential, in Cerebral Cortex, Neurons, Cells, Cultured (PMID 29596924)
